Organism: Saccharomyces cerevisiae S288C
Source: Gene Ontology annotations (SGD)

Targets (2):
- MRPL32 (P25348), mitochondrial 54S ribosomal protein bL32m MRPL32: target of metallopeptidase activity, mutant phenotype, during or as part of protein maturation, PMID 16239145; target of metallopeptidase activity, direct assay, during or as part of protein maturation, PMID 21610694
- CCP1 (P00431), cytochrome-c peroxidase: target of membrane protein dislocase activity, direct assay, during or as part of protein maturation, PMID 17245427

Protein: AFG3
Regulator gene: S000000819, AAA family ATPase AFG3
